# C1b-C4a:C1d+*-*+O4a:C1b-C1b
KEGG reaction class RC01543 (atom-type changes at the reaction centre, the different atoms and the matched atoms)

[Substrate-product pairs]
* 4-Methylpentanal / 17alpha,20alpha-Dihydroxycholesterol

[Reactions]
* 17alpha,20alpha-Dihydroxycholesterol + 2 Oxygen + 4 H+ + 4 Reduced adrenal ferredoxin <=> 17alpha-Hydroxypregnenolone + 4-Methylpentanal + 3 H2O + 4 Oxidized adrenal ferredoxin (R04676)

[Pathways]
* Steroid hormone biosynthesis (rn00140)

[Orthologs]
* cholesterol monooxygenase (side-chain-cleaving) [EC:1.14.15.6] (K00498)
